UPR-independent role for eIF2A phosphorylation in CMT1B Schwann cells
Phosphorylation of eIF2α Promotes Schwann Cell Differentiation and Myelination in CMT1B Mice with Activated UPR. Cristina Scapin, et al. J Neurosci. 2020 Oct 14;40(42):8174-8187. PMC7574653, F10

A UPR-independent role for eIF2α phosphorylation in CMT1B Schwann cells. In condition of ER stress, PERK phosphorylates eIF2α to attenuate general protein synthesis. This also leads to the selective translation of the mRNA for the transcription factor ATF4, which in turn activates genes involved in in the antioxidant response and in amino acid metabolism. ATF4 also activates CHOP and Gadd34 (also known as PPP1R15a), which is part of the PP1 holophosphatase complex that dephosphorylates eIF2α to restart protein translation. In most cell types (here epitomized by pancreatic β-cells), impediment of eIF2α phosphorylation and lack of ATF4 translation leads to a failure to properly activate the UPR pathways governed by IRE1 and ATF6, accumulation of misfolded protein, and increased ER stress and oxidative stress, ultimately resulting in apoptosis. In S63del-CMT1B Schwann cells lacking eIF2α phosphorylation, despite reduced translation of ATF4, the IRE1 and ATF6 pathways of the UPR remain properly activated, and there is no increase in ER stress or oxidative stress. Rather, through an as yet unidentified mechanism, lack of eIF2α phosphorylation determines a hyperactivation of the P-ERK/c-Jun pathway, which in turn disrupts Schwann cell development and myelination.

Possible Homo sapiens genes, matched automatically to the figure's text: CEL, TFF1, MAPK3, MAPK1, ATF4, DDIT3, JUN, PPP1R15A
